Organism: Mus musculus

Receptors in cell-cell communication lists:
- Mag (Myelin-associated glycoprotein): listed by Baccin 2020, CellTalkDB, LIANA mouse consensus, Skelly 2018; secreted ligand; curators' verdict: correct; PMID 2446864
- Cd44 (CD44 antigen): listed by CellChatDB v2, LIANA mouse consensus; COLLAGEN signalling; ecm-receptor; KEGG: mmu04512
- Gp6 (Platelet glycoprotein VI): listed by CellChatDB v2, LIANA mouse consensus; COLLAGEN signalling; ecm-receptor; KEGG: mmu04512
- Itga1+Itgb1: listed by CellChatDB v2, LIANA mouse consensus; COLLAGEN signalling; ecm-receptor; KEGG: mmu04512
- Itga10+Itgb1: listed by CellChatDB v2, LIANA mouse consensus; COLLAGEN signalling; ecm-receptor; KEGG: mmu04512
- Itga11+Itgb1: listed by CellChatDB v2, LIANA mouse consensus; COLLAGEN signalling; ecm-receptor; KEGG: mmu04512
- Itga2+Itgb1: listed by CellChatDB v2, LIANA mouse consensus; COLLAGEN signalling; ecm-receptor; KEGG: mmu04512
- Itga3+Itgb1: listed by CellChatDB v2, LIANA mouse consensus; COLLAGEN signalling; ecm-receptor; KEGG: mmu04512
- Itga9+Itgb1: listed by CellChatDB v2, LIANA mouse consensus; COLLAGEN signalling; ecm-receptor; KEGG: mmu04512
- Itgav+Itgb8: listed by CellChatDB v2, LIANA mouse consensus; COLLAGEN signalling; ecm-receptor; KEGG: mmu04512
- Sdc1 (Syndecan-1): listed by CellChatDB v2, LIANA mouse consensus; COLLAGEN signalling; ecm-receptor; KEGG: mmu04512
- Mtag2: listed by Cain 2020
- Sdc4 (Syndecan-4): listed by CellChatDB v2; COLLAGEN signalling; ecm-receptor; KEGG: mmu04512

Ligand: Col9a2
Protein name: Collagen alpha-2(IX) chain